MNXR204987: reaction in the MetaNetX namespace

Reaction: GQ1balpha (MNXM1564002) [side 1] = GQ1balpha (MNXM1564002) [side 2]
Mass and charge balanced. Transport between compartments.
Compounds:
- GQ1balpha (MNXM1564002; vmhM:gq1balpha_hs), C89H143N6O55*, charge -4, SMILES [*]C(=O)N[C@@H](CO[C@@H]1O[C@H](CO)[C@@H](O[C@@H]2O[C@H](CO)[C@H](O[C@@H]3O[C@H](CO[C@]4(C(=O)[O-])C[C@H](O)[C@@H](NC(C)=O)C([C@H](O)[C@H](O)CO)O4)[C@H](O)[C@H](O[C@@H]4O[C@H](CO)[C@H](O)[C@H](O[C@]5(C(=O)[O-])C[C@H](O)[C@@H](NC(C)=O)C([C@H](O)[C@H](O)CO)O5)[C@H]4O)[C@H]3NC(C)=O)[C@H](O[C@]3(C(=O)[O-])C[C@H](O)[C@@H](NC(C)=O)C([C@H](O)[C@@H](CO)O[C@]4(C(=O)[O-])C[C@H](O)[C@@H](NC(C)=O)C([C@H](O)[C@H](O)CO)O4)O3)[C@H]2O)[C@H](O)[C@H]1O)[C@H](O)/C=C/CCCCCCCCCCCCC

The same reaction in each source database:
- VMH GQ1BALPHAte: GQ1balpha [cytosol] => GQ1balpha [extracellular]
- VMH GQ1BALPHAtg: GQ1balpha [cytosol] => GQ1balpha [Golgi]
